Piracetam
Rattus norvegicus, Comparative Toxicogenomics Database, MeSH D010889

Interactions in context:
- [Piracetam co-treated with Rosuvastatin Calcium] inhibits the reaction [[Sodium Chloride, Dietary co-treated with Cholesterol, Dietary co-treated with Coconut Oil] results in increased activity of ACHE protein] (PMID 28441890)
- Piracetam inhibits the reaction [Scopolamine results in increased expression of PREP protein] (PMID 18318186)

Effects on cell and tissue processes:
- Piracetam inhibits the reaction [[[Sodium Chloride, Dietary co-treated with Cholesterol, Dietary co-treated with Coconut Oil] affects amyloid-beta metabolic process] which results in increased abundance of amyloid beta-protein (1-42)], in Serum (PMID 28441890)
- Piracetam inhibits the reaction [[[Sodium Chloride, Dietary co-treated with Cholesterol, Dietary co-treated with Coconut Oil] affects amyloid-beta metabolic process] which results in increased abundance of amyloid beta-protein (1-42)], in Brain (PMID 28441890)
- [Rosuvastatin Calcium co-treated with Piracetam] inhibits the reaction [[[Sodium Chloride, Dietary co-treated with Cholesterol, Dietary co-treated with Coconut Oil] affects amyloid-beta metabolic process] which results in increased abundance of amyloid beta-protein (1-42)], in Serum (PMID 28441890)
- [Rosuvastatin Calcium co-treated with Piracetam] inhibits the reaction [[[Sodium Chloride, Dietary co-treated with Cholesterol, Dietary co-treated with Coconut Oil] affects amyloid-beta metabolic process] which results in increased abundance of amyloid beta-protein (1-42)], in Brain (PMID 28441890)
- [Rosuvastatin Calcium co-treated with Piracetam] inhibits the reaction [[[Sodium Chloride, Dietary co-treated with Cholesterol, Dietary co-treated with Coconut Oil] affects cholesterol metabolic process] which results in increased abundance of Cholesterol], in Serum (PMID 28441890)
- Piracetam inhibits the reaction [[Sodium Chloride, Dietary co-treated with Cholesterol, Dietary co-treated with Coconut Oil] results in decreased locomotion involved in locomotory behavior] (PMID 28441890)
- [Rosuvastatin Calcium co-treated with Piracetam] inhibits the reaction [[Sodium Chloride, Dietary co-treated with Cholesterol, Dietary co-treated with Coconut Oil] results in decreased locomotion involved in locomotory behavior] (PMID 28441890)
